Oxidoreductases; Acting on the CH-CH group of donors; With NAD(+) or NADP(+) as acceptor
Rhea reaction RHEA:70603

Enzyme classification: EC 1.3.1.131, Oxidoreductases; Acting on the CH-CH group of donors; With NAD(+) or NADP(+) as acceptor
Equation: 4-vinylphenol + NADH + H(+) = 4-ethylphenol + NAD(+)
Left side:
- 4-vinylphenol [4-hydroxystyrene]: CHEBI:1883; formula C8H8O, charge 0; SMILES C=Cc1ccc(O)cc1
- NADH [NADH(2−)]: CHEBI:57945; formula C21H27N7O14P2, charge -2; SMILES NC(=O)C1=CN([C@@H]2O[C@H](COP(=O)([O-])OP(=O)([O-])OC[C@H]3O[C@@H](n4cnc5c(N)ncnc54)[C@H](O)[C@@H]3O)[C@@H](O)[C@H]2O)C=CC1
- H(+) [hydron]: CHEBI:15378; formula H, charge 1; SMILES [H+]
Right side:
- 4-ethylphenol: CHEBI:49584; formula C8H10O, charge 0; SMILES CCc1ccc(O)cc1
- NAD(+) [NAD(1−)]: CHEBI:57540; formula C21H26N7O14P2, charge -1; SMILES NC(=O)c1ccc[n+]([C@@H]2O[C@H](COP(=O)([O-])OP(=O)([O-])OC[C@H]3O[C@@H](n4cnc5c(N)ncnc54)[C@H](O)[C@@H]3O)[C@@H](O)[C@H]2O)c1
Reaction SMILES (left to right): C=CC1=CC=C(O)C=C1.NC(=O)C1=CN([C@@H]2O[C@H](COP(=O)([O-])OP(=O)([O-])OC[C@H]3O[C@@H](N4C=NC5=C4N=CN=C5N)[C@H](O)[C@@H]3O)[C@@H](O)[C@H]2O)C=CC1.[H+]>>CCC1=CC=C(O)C=C1.NC(=O)C1=CC=C[N+]([C@@H]2O[C@H](COP(=O)([O-])OP(=O)([O-])OC[C@H]3O[C@@H](N4C=NC5=C4N=CN=C5N)[C@H](O)[C@@H]3O)[C@@H](O)[C@H]2O)=C1
Status: approved, chemically balanced.
Cross-references: MetaCyc RXN-9837

Enzymes curated in Swiss-Prot (1 proteins, 1 organisms):
- Lactiplantibacillus plantarum (strain ATCC BAA-793 / NCIMB 8826 / WCFS1) (Lactobacillus plantarum): vprA, Vinyl phenol reductase (F9USN6; physiological direction left-to-right; experimental; PMID:29934329, PMID:35165440)

Literature: PMID:35165440, PMID:29934329
